conserved hypothetical protein (PA4458); also called yrbI

Organism: Pseudomonas aeruginosa PAO1
Location: Cytoplasmic
General function: lipopolysaccharide biosynthetic process
Specific function: 3-deoxy-manno-octulosonate-8-phosphatase activity